MNXR193836: reaction in the MetaNetX namespace

Reaction: 2 tyrindoxyl (MNXM1132865) + O2 (MNXM735438) = 2 tyrindoleninone (MNXM1132866) + 2 H2O (WATER)
Mass and charge balanced.
Compounds:
- tyrindoxyl (MNXM1132865; metacycM:CPD-24354), C9H8BrNOS, charge 0, SMILES CSC1=C(O)C2=CC=C(Br)C=C2N1
- O2 (MNXM735438; chebi:15379), O2, charge 0, SMILES O=O
- tyrindoleninone (MNXM1132866; metacycM:CPD-24355), C9H6BrNOS, charge 0, SMILES CSC1=NC2=CC(Br)=CC=C2C1=O
- H2O (WATER; mnx:WATER), H2O, charge 0, SMILES [H]O[H]

The same reaction in each source database:
- MetaCyc RXN-22344: 2 tyrindoxyl + dioxygen => 2 tyrindoleninone + 2 H2O
